Pathway: L-tryptophan biosynthesis
Organism: Nitratidesulfovibrio vulgaris (strain DP4) (Desulfovibrio vulgaris)

Class: Amino-acid biosynthesis

Sub-pathway: L-tryptophan from chorismate
Step 5 of 5: Tryptophan synthase alpha chain, gene trpA (Dvul_2466), UniProt A1VGB6, EC 4.2.1.20
  (1S,2R)-1-C-(indol-3-yl)glycerol 3-phosphate + L-serine = D-glyceraldehyde 3-phosphate + L-tryptophan + H2O [RHEA:10532]
  Evidence for the pathway: by sequence model
